krt5 (ZFIN:ZDB-GENE-991110-23)
Organism: Danio rerio
Type: Gene Ontology causal activity model

Annotated activities:
- krt5 acts causally upstream of or within fin regeneration [expression pattern: PMID 22278371]